Relations of Homo sapiens NDUFA7 in Recon X, through Pathway Commons
These relations were computed from reaction records, so a cited paper may support only one of the underlying steps.

NDUFA7 catalyses a step that follows the step catalysed by ABAT [PMID 2925663, 7721088, 8155713, 8269919, 8786138, 9417993 and 1 more]; ALDH1B1 [PMID 7180843, 10453733, 11047755, 19185523, 19185524]; ALDH2 [PMID 7180843, 10453733, 11047755, 19185523, 19185524]; ALDH3A2 [PMID 7180843, 10453733, 11047755, 19185523, 19185524]; ALDH7A1 [PMID 7180843, 10453733, 11047755, 19185523, 19185524]; ALDH9A1 [PMID 7180843, 10453733, 11047755, 19185523, 19185524]; CFAP410 [PMID 340460, 2115809, 2923620, 3338458, 7180843, 8401296 and 8 more]; COQ3 [PMID 1965190, 7180843, 7380842, 10777520, 11051212, 19185523 and 1 more]; ENTPD1 [PMID 3081514, 7180843, 19185523, 19185524]; ENTPD3 [PMID 3081514, 7180843, 19185523, 19185524]; ENTPD8 [PMID 3081514, 7180843, 19185523, 19185524]; LEFTY1 [PMID 3597357, 7180843, 9214289, 19185523, 19185524]; MARK1 [PMID 340460, 2115809, 2923620, 3338458, 7180843, 8401296 and 8 more]; PFKL [PMID 340460, 2115809, 2923620, 3338458, 7180843, 8401296 and 8 more]; PFKM [PMID 340460, 2115809, 2923620, 3338458, 7180843, 8401296 and 8 more]; PFKP [PMID 340460, 2115809, 2923620, 3338458, 7180843, 8401296 and 8 more]; PYCR1 [PMID 3597357, 7180843, 9214289, 19185523, 19185524]; PYCR2 [PMID 3597357, 7180843, 9214289, 19185523, 19185524]; PYCR3 [PMID 3597357, 7180843, 9214289, 19185523, 19185524]; VNN1 [PMID 7180843, 10453733, 11047755, 19185523, 19185524]; VNN2 [PMID 7180843, 10453733, 11047755, 19185523, 19185524]; VNN3P [PMID 7180843, 10453733, 11047755, 19185523, 19185524].
NDUFA7 catalyses a step that precedes the step catalysed by ABAT [PMID 2925663, 7721088, 8155713, 8269919, 8786138, 9417993 and 1 more]; ALDH1B1 [PMID 7180843, 10453733, 11047755, 19185523, 19185524]; ALDH2 [PMID 7180843, 10453733, 11047755, 19185523, 19185524]; ALDH3A2 [PMID 7180843, 10453733, 11047755, 19185523, 19185524]; ALDH7A1 [PMID 7180843, 10453733, 11047755, 19185523, 19185524]; ALDH9A1 [PMID 7180843, 10453733, 11047755, 19185523, 19185524]; CFAP410 [PMID 340460, 2115809, 2923620, 3338458, 7180843, 8401296 and 8 more]; ENTPD1 [PMID 3081514, 7180843, 19185523, 19185524]; ENTPD3 [PMID 3081514, 7180843, 19185523, 19185524]; ENTPD8 [PMID 3081514, 7180843, 19185523, 19185524]; LEFTY1 [PMID 3597357, 7180843, 9214289, 19185523, 19185524]; MARK1 [PMID 340460, 2115809, 2923620, 3338458, 7180843, 8401296 and 8 more]; PFKL [PMID 340460, 2115809, 2923620, 3338458, 7180843, 8401296 and 8 more]; PFKM [PMID 340460, 2115809, 2923620, 3338458, 7180843, 8401296 and 8 more]; PFKP [PMID 340460, 2115809, 2923620, 3338458, 7180843, 8401296 and 8 more]; PYCR1 [PMID 3597357, 7180843, 9214289, 19185523, 19185524]; PYCR2 [PMID 3597357, 7180843, 9214289, 19185523, 19185524]; PYCR3 [PMID 3597357, 7180843, 9214289, 19185523, 19185524]; VNN1 [PMID 7180843, 10453733, 11047755, 19185523, 19185524]; VNN2 [PMID 7180843, 10453733, 11047755, 19185523, 19185524]; VNN3P [PMID 7180843, 10453733, 11047755, 19185523, 19185524].
NDUFA7 controls consumption of 4-Aminobutanoate [PMID 2925663, 8155713, 8269919, 8786138, 9417993]; 4-ammoniobutanal [PMID 2925663, 8155713, 8269919, 8786138, 9417993]; coenzyme Q10 [PMID 7180843, 9878551, 11695836, 12231006, 12837546, 14741580 and 5 more].
NDUFA7 controls production of 4-Aminobutanoate [PMID 2925663, 8155713, 8269919, 8786138, 9417993]; 4-ammoniobutanal [PMID 2925663, 8155713, 8269919, 8786138, 9417993]; ubiquinol-10 [PMID 7180843, 19185523, 19185524].
NDUFA7 is in a complex with NDUFA1 [PMID 12611891, 14681455, 16756485, 16828051, 24344204, 30030361]; NDUFA10 [PMID 12611891, 14681455, 16756485, 16828051, 24344204, 30030361]; NDUFA11 [PMID 12611891, 14681455, 15317750, 16756485, 16828051, 24344204 and 1 more]; NDUFA12 [PMID 12611891, 14681455, 15317750, 16756485, 16828051, 24344204 and 1 more]; NDUFA13 [PMID 12611891, 14681455, 15317750, 16756485, 16828051, 24344204 and 1 more]; NDUFA2 [PMID 12611891, 14681455, 15317750, 16756485, 16828051, 24344204 and 1 more]; NDUFA3 [PMID 12611891, 14681455, 16756485, 16828051, 24344204, 30030361]; NDUFA4 [PMID 12611891]; NDUFA5 [PMID 12611891, 14681455, 15317750, 16756485, 16828051, 24344204 and 1 more]; NDUFA6 [PMID 12611891, 14681455, 16756485, 16828051, 24344204, 30030361]; NDUFA8 [PMID 12611891, 14681455, 16756485, 16828051, 24344204, 30030361]; NDUFA9 [PMID 12611891, 14681455, 16756485, 16828051, 24344204, 30030361]; NDUFAB1 [PMID 12611891, 14681455, 16756485, 16828051, 24344204, 30030361]; NDUFB1 [PMID 12611891, 14681455, 16756485, 16828051, 24344204, 30030361]; NDUFB10 [PMID 12611891, 14681455, 16756485, 16828051, 24344204, 30030361]; NDUFB2 [PMID 12611891, 14681455, 16756485, 16828051, 24344204, 30030361]; NDUFB3 [PMID 12611891, 14681455, 16756485, 16828051, 24344204, 30030361]; NDUFB4 [PMID 12611891, 14681455, 16756485, 16828051, 24344204, 30030361]; NDUFB5 [PMID 12611891, 14681455, 16756485, 16828051, 24344204, 30030361]; NDUFB6 [PMID 12611891, 14681455, 16756485, 16828051, 24344204, 30030361]; NDUFB7 [PMID 12611891, 14681455, 16756485, 16828051, 24344204, 30030361]; NDUFB8 [PMID 12611891, 14681455, 16756485, 16828051, 24344204, 30030361]; NDUFB9 [PMID 12611891, 14681455, 16756485, 16828051, 24344204, 30030361]; NDUFC1 [PMID 12611891, 14681455, 16756485, 16828051, 24344204, 30030361]; NDUFC2 [PMID 12611891, 14681455, 16756485, 16828051, 24344204, 30030361].
NDUFA7 is in a complex with NDUFS1 [PMID 12611891, 14681455, 15317750, 16756485, 16828051, 24344204 and 1 more]; NDUFS2 [PMID 12611891, 14681455, 15317750, 16756485, 16828051, 24344204 and 1 more]; NDUFS3 [PMID 12611891, 14681455, 15317750, 16756485, 16828051, 24344204 and 1 more]; NDUFS4 [PMID 12611891, 14681455, 15317750, 16756485, 16828051, 24344204 and 1 more]; NDUFS5 [PMID 12611891, 14681455, 16756485, 16828051, 24344204, 30030361]; NDUFS6 [PMID 12611891, 14681455, 15317750, 16756485, 16828051, 24344204 and 1 more]; NDUFS7 [PMID 12611891, 14681455, 15317750, 16756485, 16828051, 24344204 and 1 more]; NDUFS8 [PMID 12611891, 14681455, 15317750, 16756485, 16828051, 24344204 and 1 more]; NDUFV1 [PMID 12611891, 14681455, 15317750, 16756485, 16828051, 24344204 and 1 more]; NDUFV2 [PMID 12611891, 14681455, 15317750, 16756485, 16828051, 24344204 and 1 more]; NDUFV3 [PMID 12611891, 14681455, 15317750, 16756485, 16828051, 24344204 and 1 more]; TUSC3.